Organism: Rhizopus niveus

Sub-pathway: UMP from orotate
Step 2 of 2: Orotidine 5'-phosphate decarboxylase, gene PYR4, UniProt P43230, EC 4.1.1.23
  orotidine 5'-phosphate + H(+) = UMP + CO2 [RHEA:11596]

Pathway: UMP biosynthesis via de novo pathway (pyrimidine metabolism) in Rhizopus niveus.
